ASH1L (ASH1 like histone lysine methyltransferase)
Homo sapiens, CollecTRI

Content: signed transcription factor to target gene interactions collected from curated and text-mined resources

Activated targets (2):
- NTRK2 (neurotrophic receptor tyrosine kinase 2): SIGNOR; PMID 35210569
- TGFB1 (transforming growth factor beta 1): CytReg, TRRUST; PMID 22488473

Repressed targets (1):
- NRXN1 (neurexin 1): SIGNOR; PMID 27229316

Targets with no sign in the literature, counted as activated by default (1):
- TIMP1 (TIMP metallopeptidase inhibitor 1): TRRUST; PMID 22488473
